LRP1
Type: protein
Organism: Homo sapiens
Identifier: Q07954
Protein name: Prolow-density lipoprotein receptor-related protein 1

Curated causal relations that act on it:
1. F2 (Prothrombin) up-regulates LRP1 by binding.
  Evidence (PMID 8626456; Homo sapiens): In vitro binding studies revealed that antithrombin iii (atiii)thrombin, heparin cofactor ii (hcii)thrombin, and ?1-antitrypsin (?1AT)trypsin bound to purified lrp
2. MDK (Midkine) up-regulates the activity of LRP1 by binding.
  Evidence (PMID 39349474; Homo sapiens, ovary): LRP, as a receptor of MK, is isolated from 13-d-old rat embryo by MK-affinity chromatography with a Kd of 3.5 nM. 60) MK promotes neuron survival through LRP, and this function can be inhibited by a natural antagonist of LRP, Functional experiments demonstrate that estrogen stimulation induces MDK secretion by ovarian fibroblasts, and binding of MDK to LRP1 increases GC cell migration and invasion. (RAP).
3. SERPINA1 (Alpha-1-antitrypsin) up-regulates LRP1 by binding.
  Evidence (PMID 8626456; Homo sapiens): In vitro binding studies revealed that antithrombin iii (atiii)thrombin, heparin cofactor ii (hcii)thrombin, and ?1-antitrypsin (?1AT)trypsin bound to purified lrp
4. SERPINC1 (Antithrombin-III) up-regulates LRP1 by binding.
  Evidence (PMID 8626456; Homo sapiens): In vitro binding studies revealed that antithrombin iii (atiii)thrombin, heparin cofactor ii (hcii)thrombin, and ?1-antitrypsin (?1AT)trypsin bound to purified lrp.
5. PRKACA (cAMP-dependent protein kinase catalytic subunit alpha) up-regulates the activity of LRP1 by phosphorylation at Ser4520 (GGHGSRHsLASTDEK).
  Evidence (PMID 11158305; Cricetulus griseus): LRP phosphorylation is mediated by PKA at residue serine 76 of its cytoplasmic tail and that this phosphorylation contributes to receptor-mediated endocytosis.
6. PRKCA (Protein kinase C alpha type) up-regulates LRP1 by phosphorylation at Thr4460 (GFQHQRMtNGAMNVE), Ser4520 (GGHGSRHsLASTDEK), Ser4517 (LYMGGHGsRHSLAST), Ser4523 (GSRHSLAsTDEKREL).
  Evidence (PMID 15272003; Homo sapiens): Serine and threonine phosphorylation of the low density lipoprotein receptor-related protein by protein kinase calpha regulates endocytosis and association with adaptor moleculesthese results indicate that elimination of serine and threonine phosphorylation sites in the lrp cytoplasmic domain reduces the extent of tyr63 phosphorylation and leads to impaired association with the adaptor protein shc.
7. SRC (Proto-oncogene tyrosine-protein kinase Src) up-regulates LRP1 by phosphorylation at Tyr4473 (VEIGNPTyKMYEGGE).
  Evidence (PMID 18381291; Homo sapiens): The observation that the wild type protein was phosphorylated to a higher level than the y4473f mutant again indicates that phosphorylation of the tyr4473 residue by v-src is occurring in these cellsmutation of tyr4473 to alanine, which abolishes snx17 binding, resulted in impaired receptor recycling and reduced amounts of the mature form of lrp1 on the cell surface
8. SRC (Proto-oncogene tyrosine-protein kinase Src) up-regulates the activity of LRP1 by phosphorylation at Tyr4507 (TNFTNPVyATLYMGG).
  Evidence (PMID 12789267; Homo sapiens, HEK-293 cell): We recently observed that the ldl receptor-related protein 1 (lrp-1) is tyrosine phosphorylated in v-src-transformed cells.Of the four tyrosine residues present in the cytoplasmic domain of lrp-1, only tyr 63 is phosphorylated by v-src in vivo or in vitro. Using fibroblasts deficient in src, yes and fyn, we were able to show that there are multiple kinases present in the cell that can phosphorylate lrp-1. Tyrosine-phosphorylated lrp-1 associates with shc, a ptb and sh2 domain containing signaling protein that is involved in the activation of ras
9. hsa-miR-205-5p (microRNA) represses the expression of LRP1 by post transcriptional regulation.
  Evidence (PMID 24525843; Homo sapiens, dermatofibroma cell line): Taken together, LRP-1 overexpression by the decreased miR-205 may promote the proliferation of DFSP cells.  LRP-1 is the direct target of miR-205.
10. SREBF1 (Sterol regulatory element-binding protein 1) represses the expression of LRP1 by transcriptional regulation (indirect).
  Evidence (PMID 20980003; Homo sapiens): In the present study we report that specific silencing of either SREBP-1 or SREBP-2 enhanced LRP1 whereas overexpression of the active SREBP isoforms decreased LRP1 expression.
11. SREBF2 (Sterol regulatory element-binding protein 2) represses the expression of LRP1 by transcriptional regulation (indirect).
  Evidence (PMID 20980003; Homo sapiens): In the present study we report that specific silencing of either SREBP-1 or SREBP-2 enhanced LRP1 whereas overexpression of the active SREBP isoforms decreased LRP1 expression.